EC 1.13.11.45: linoleate 11-lipoxygenase

Reaction catalysed:
- (9Z,12Z)-octadecadienoate + O2 = (11S)-hydroperoxy-(9Z,12Z)-octadecadienoate
Other names: linoleate dioxygenase; manganese lipoxygenase
Comments:
- The product (9Z,12Z)-(11S)-11-hydroperoxyoctadeca-9,12-dienoate, is converted, more slowly, into (9Z,11E)-(13R)-13-hydroperoxyoctadeca-9,11-dienoate.
- The enzyme from the fungus Gaeumannomyces graminis requires Mn(2+).
- It also acts on alpha-linolenate, whereas gamma-linolenate is a poor substrate.
- Oleate and arachidonate are not substrates.
Class: Oxidoreductases (EC 1.-.-.-) > Acting on single donors with incorporation of molecular oxygen (oxygenases). The oxygen incorporated need not be derived from O2 (EC 1.13.-.-) > With incorporation of two atoms of oxygen (EC 1.13.11.-)
Rhea reactions: (9Z,12Z)-octadecadienoate + O2 = (11S)-hydroperoxy-(9Z,12Z)-octadecadienoate (RHEA:18993)
Cofactors recorded on its proteins: Mn(2+) (6)

Swiss-Prot proteins (6 in 6 organisms):
- Colletotrichum gloeosporioides (strain Cg-14) (Anthracnose fungus) (Glomerella cingulata): CGLO_15145 (T0JRM4)
- Fusarium oxysporum (strain Fo5176) (Fusarium vascular wilt): FOXB_09004 (F9FRH4)
- Gaeumannomyces avenae (Oat take-all root rot fungus) (Gaeumannomyces graminis var. avenae): Q8X151
- Gaeumannomyces tritici (Wheat and barley take-all root rot fungus) (Gaeumannomyces graminis var. tritici): Q8X150
- Nakataea oryzae (Rice stem rot fungus) (Magnaporthe salvinii): P0CT92
- Pyricularia oryzae (strain 70-15 / ATCC MYA-4617 / FGSC 8958) (Rice blast fungus) (Magnaporthe oryzae): MGG_08499 (G4NAP4)
